Organism: Homo sapiens

Ligands in cell-cell communication lists:
1. GABA (made or released through SLC32A1+GAD1): listed by CellPhoneDB v5; Signaling by GABA; ligand-receptor
2. GABA (made or released through SLC32A1+GAD2): listed by CellPhoneDB v5; Signaling by GABA; ligand-receptor
3. GABA (made or released through SLC6A1+GAD1): listed by CellPhoneDB v5; Signaling by GABA; ligand-receptor
4. GABA (made or released through SLC6A1+GAD2): listed by CellPhoneDB v5; Signaling by GABA; ligand-receptor
5. GABA (made or released through SLC6A11+GAD1): listed by CellPhoneDB v5; Signaling by GABA; ligand-receptor
6. GABA (made or released through SLC6A11+GAD2): listed by CellPhoneDB v5; Signaling by GABA; ligand-receptor
7. GABA (made or released through SLC6A12+GAD1): listed by CellPhoneDB v5; Signaling by GABA; ligand-receptor
8. GABA (made or released through SLC6A12+GAD2): listed by CellPhoneDB v5; Signaling by GABA; ligand-receptor
9. GABA (made or released through SLC6A13+GAD1): listed by CellPhoneDB v5; Signaling by GABA; ligand-receptor
10. GABA (made or released through SLC6A13+GAD2): listed by CellPhoneDB v5; Signaling by GABA; ligand-receptor
11. GABA (made or released through SLC6A6+GAD1): listed by CellPhoneDB v5; Signaling by GABA; ligand-receptor
12. GABA (made or released through SLC6A6+GAD2): listed by CellPhoneDB v5; Signaling by GABA; ligand-receptor
13. GABA (made or released through SLC6A8+GAD1): listed by CellPhoneDB v5; Signaling by GABA; ligand-receptor
14. GABA (made or released through SLC6A8+GAD2): listed by CellPhoneDB v5; Signaling by GABA; ligand-receptor
15. GAD1+SLC32A1: listed by OmniPath ligrecextra; PMID 23038269, 34417930
16. GAD1+SLC6A1: listed by OmniPath ligrecextra; PMID 23038269, 34417930
17. GAD1+SLC6A11: listed by OmniPath ligrecextra; PMID 23038269, 34417930
18. GAD1+SLC6A12: listed by OmniPath ligrecextra; PMID 23038269, 34417930
19. GAD1+SLC6A13: listed by OmniPath ligrecextra; PMID 23038269, 34417930
20. GAD1+SLC6A6: listed by OmniPath ligrecextra; PMID 23038269, 34417930
21. GAD1+SLC6A8: listed by OmniPath ligrecextra; PMID 23038269, 34417930
22. GAD2+SLC32A1: listed by OmniPath ligrecextra; PMID 23038269, 34417930
23. GAD2+SLC6A1: listed by OmniPath ligrecextra; PMID 23038269, 34417930
24. GAD2+SLC6A11: listed by OmniPath ligrecextra; PMID 23038269, 34417930
25. GAD2+SLC6A12: listed by OmniPath ligrecextra; PMID 23038269, 34417930
26. GAD2+SLC6A13: listed by OmniPath ligrecextra; PMID 23038269, 34417930
27. GAD2+SLC6A6: listed by OmniPath ligrecextra; PMID 23038269, 34417930
28. GAD2+SLC6A8: listed by OmniPath ligrecextra; PMID 23038269, 34417930
29. SLC32A1+GAD1: listed by CellChatDB v2; GABA-A signalling; non-protein signaling; PMID 34417930, 23038269
30. SLC32A1+GAD2: listed by CellChatDB v2; GABA-A signalling; non-protein signaling; PMID 34417930, 23038269
31. SLC6A1+GAD1: listed by CellChatDB v2; GABA-A signalling; non-protein signaling; PMID 34417930, 23038269
32. SLC6A1+GAD2: listed by CellChatDB v2; GABA-A signalling; non-protein signaling; PMID 34417930, 23038269
33. SLC6A11+GAD1: listed by CellChatDB v2; GABA-A signalling; non-protein signaling; PMID 34417930, 23038269
34. SLC6A11+GAD2: listed by CellChatDB v2; GABA-A signalling; non-protein signaling; PMID 34417930, 23038269
35. SLC6A12+GAD1: listed by CellChatDB v2; GABA-A signalling; non-protein signaling; PMID 34417930, 23038269
36. SLC6A12+GAD2: listed by CellChatDB v2; GABA-A signalling; non-protein signaling; PMID 34417930, 23038269
37. SLC6A13+GAD1: listed by CellChatDB v2; GABA-A signalling; non-protein signaling; PMID 34417930, 23038269
38. SLC6A13+GAD2: listed by CellChatDB v2; GABA-A signalling; non-protein signaling; PMID 34417930, 23038269
39. SLC6A6+GAD1: listed by CellChatDB v2; GABA-A signalling; non-protein signaling; PMID 34417930, 23038269
40. SLC6A6+GAD2: listed by CellChatDB v2; GABA-A signalling; non-protein signaling; PMID 34417930, 23038269
41. SLC6A8+GAD1: listed by CellChatDB v2; GABA-A signalling; non-protein signaling; PMID 34417930, 23038269
42. SLC6A8+GAD2: listed by CellChatDB v2; GABA-A signalling; non-protein signaling; PMID 34417930, 23038269

Receptor: GABRA1+GABRB3+GABRG2